DBTD decreases the intracellular TG by promoting fatty acid B oxidation and inhibiting lipogenesis through blocking the mTOR pathway
Effect of Dibutyltin Dilaurate on Triglyceride Metabolism through the Inhibition of the mTOR Pathway in Human HL7702 Liver Cells. Xiaozhi Qiao, et al. Molecules. 2018 Jul;23(7):1654. PMC6099942, Figure 7

DBTD decreases the intracellular TG by promoting fatty acid β oxidation and inhibiting lipogenesis through blocking the mTOR pathway. Fatty acid oxidation is regulated by PPARα. Once activated by their ligands (L), PPARα could dimerize with RXR, recruit coactivators (PGC1α), and release a corepressor (NCoR1) to bind the PPRE of lipolysis genes, such as PPARα, ACOX1, CPT1, and CYP4A11, to activate their transcription. mTORC1 facilitates the accumulation of NCoR1 in the nucleus to depress the transcription of PPARα and inhibit fatty acid oxidation. Lipogenesis are regulated by SREBP1C. In endoplasmic reticulum, the inactive SREBP1C precursor (pre-SREBP1C) binds with SREBP cleavage-activating protein (SCAP) into a complex, which can be cleaved in Golgi to facilitate their entrance into the nucleus. The mature SREBP1C binds to the sterol regulatory elements (SREs) of target genes, such as SREBP1C, SCD1, FASN, and GPAT1. It is required that SREBP1C dimerize with another bHLH protein, such as SREBP1C and upstream stimulatory factor 1 (USF1), to promote transcription of target genes. Rapamycin and DBTD depress the activity of mTORC1, so the transcription of SREBP1C is reduced while the transcription of PPARα is enhanced, which will lead to a TG content decrease.

Possible Homo sapiens genes, matched automatically to the figure's text: SCAP, NCOR1, PPARA, FASN, ACOX1, CYP4A11, TG
